Relations of Homo sapiens APLN in Comparative Toxicogenomics Database, through Pathway Commons
This database curates links between chemicals and genes. Its gene-to-gene pairs are inferred by rule, often only because both genes are linked to the same chemical, so the cited papers may not show a direct effect.

APLN has its expression controlled by TGFB1 [PMID 30165855].
APLN has its state changed by PPARG [PMID 28111160].
APLN is affected by (+)-catechin [PMID 24763279]; 17beta-estradiol [PMID 26879975, 30165855, 32030086]; 3,3',5,5'-tetrabromobisphenol A [PMID 28111160]; BKM120 [PMID 36139627]; GW 9662 [PMID 28111160]; N(alpha)-methyl-L-tryptophan [PMID 22595364, 31054353]; N-Nitrosopyrrolidine [PMID 32234424]; N-methyl-4-phenylpyridinium [PMID 32870474]; Polystyrenes [PMID 25102311]; Resveratrol [PMID 23557933]; Tetrachlorobisphenol A [PMID 28111160]; benzo[a]pyrene [PMID 27901495]; bisphenol A [PMID 18180321, 25181051, 26063408, 27685785, 28111160, 32030086]; cobalt dichloride [PMID 19320972]; dexamethasone [PMID 19853017, 20032058]; dioxygen [PMID 17878221, 24236059]; endocannabinoid [PMID 30102254]; entinostat [PMID 32870474]; methotrexate [PMID 17400583]; methylmercury chloride [PMID 28001369]; paraquat [PMID 32680482, 32870474]; rotenone [PMID 28374803, 32870474]; silicon dioxide [PMID 25895662]; sotorasib [PMID 36139627]; trametinib [PMID 36139627].
APLN is affected by triclosan [PMID 30510588]; tris(2-butoxyethyl) phosphate [PMID 29024780]; valproic acid [PMID 28001369]; ziram [PMID 32870474].
APLN is in a complex with APLNR.